Organism: Tanacetum parthenium (Feverfew) (Matricaria parthenium)

Member: Costunolide synthase, gene CYP71BL2, UniProt X2JE85, EC 1.14.14.150
  germacra-1(10),4,11(13)-trien-12-oate + reduced [NADPH--hemoprotein reductase] + O2 = (+)-costunolide + oxidized [NADPH--hemoprotein reductase] + 2 H2O [RHEA:28230] PMID:24704560
  Cofactors: heme
  Location: Membrane; Single-pass type II membrane protein
  Evidence for the pathway: curator inference (PMID:30468448)
Member: Parthenolide synthase, gene CYP71CA1, UniProt X2EVV9, EC 1.14.14.-
  (+)-costunolide + reduced [NADPH--hemoprotein reductase] + O2 => parthenolide + oxidized [NADPH--hemoprotein reductase] + H2O + H(+) [RHEA:61320] PMID:24704560
  Location: Membrane; Multi-pass membrane protein
  Function: Involved in the biosynthesis of germacrene-derived sesquiterpene lactones (PubMed:30468448). Component of the parthenolide biosynthetic pathway; parthenolide and conjugates are promising anti-cancer drugs highly active against colon cancer cells (PubMed:30468448). Catalyzes the conversion of costunolide to parthenolide (PubMed:24704560).
  Evidence for the pathway: curator inference (PMID:30468448)
Member: 3-beta-hydroxylase, gene CYP71CB1, UniProt X2EW55, EC 1.14.14.-
  (+)-costunolide + reduced [NADPH--hemoprotein reductase] + O2 => 3beta-hydroxycostunolide + oxidized [NADPH--hemoprotein reductase] + H2O + H(+) [RHEA:61324] PMID:24704560
  parthenolide + reduced [NADPH--hemoprotein reductase] + O2 => 3beta-hydroxyparthenolide + oxidized [NADPH--hemoprotein reductase] + H2O + H(+) [RHEA:61328] PMID:24704560
  Cofactors: heme
  Location: Membrane; Single-pass type II membrane protein
  Function: Involved in the biosynthesis of germacrene-derived sesquiterpene lactones (PubMed:30468448). Component of the parthenolide biosynthetic pathway; parthenolide and conjugates are promising anti-cancer drugs highly active against colon cancer cells (PubMed:30468448). Catalyzes the conversion of costunolide and parthenolide to 3-beta-hydroxycostunolide and 3-beta-hydroxyparthenolide, respectively (PubMed:24704560).
  Evidence for the pathway: curator inference (PMID:30468448)
Member: E-beta-caryophyllene synthase, gene CarS, UniProt F8UL81, EC 4.2.3.57
  (2E,6E)-farnesyl diphosphate => (-)-(E)-beta-caryophyllene + diphosphate [RHEA:28294] PMID:21620424
  Cofactors: Mg(2+)
  Function: Sesquiterpene synthase involved in the biosynthesis of beta-caryophyllene, a sesquiterpene with anti-inflammatory and anti-carcinogenic activities.
  Evidence for the pathway: experimental (PMID:21620424)
Member: Germacrene A synthase, gene GAS, UniProt F8UL80, EC 4.2.3.23
  (2E,6E)-farnesyl diphosphate => (+)-(R)-germacrene A + diphosphate [RHEA:12516] PMID:21620424
  Cofactors: Mg(2+)
  Function: Sesquiterpene synthase involved in germacrene A biosynthesis (PubMed:21620424). Germacrene A is a precursor of several sesquiterpene lactones (PubMed:21620424).
  Evidence for the pathway: experimental (PMID:21620424)
Member: Cytochrome P450 Tp4149, UniProt X2ESR4
  Cofactors: heme
  Location: Membrane; Multi-pass membrane protein
  Function: Probably involved in the biosynthesis of germacrene-derived sesquiterpene lactones.
  Evidence for the pathway: curator inference (PMID:30468448)
Member: Cytochrome P450 Tp9025, UniProt X2EVQ5
  Cofactors: heme
  Location: Membrane; Single-pass type II membrane protein
  Function: Probably involved in the biosynthesis of germacrene-derived sesquiterpene lactones.
  Evidence for the pathway: curator inference (PMID:30468448)
Member: Germacrene A hydroxylase, UniProt X2JI34, EC 1.14.14.95
  (+)-(R)-germacrene A + 3 reduced [NADPH--hemoprotein reductase] + 3 O2 => germacra-1(10),4,11(13)-trien-12-oate + 3 oxidized [NADPH--hemoprotein reductase] + 4 H2O + 4 H(+) [RHEA:30303] PMID:24704560
  Location: Endoplasmic reticulum membrane; Single-pass type II membrane protein
  Function: Involved in the biosynthesis of germacrene-derived sesquiterpene lactones (PubMed:30468448). Component of the parthenolide biosynthetic pathway; parthenolide and conjugates are promising anti-cancer drugs highly active against colon cancer cells (PubMed:30468448). Catalyzes three consecutive oxidations of germacrene A to produce germacrene A acid (PubMed:24704560).
  Evidence for the pathway: curator inference (PMID:30468448)

Pathway: terpenoid biosynthesis (secondary metabolite biosynthesis) in Tanacetum parthenium (Feverfew) (Matricaria parthenium).
